Protein lipoylation via endogenous pathway in Chlorobium chlorochromatii (strain CaD3)

Class: Protein modification

Sub-pathway: protein N(6)-(lipoyl)lysine from octanoyl-[acyl-carrier-protein]
Step 2 of 2: Lipoyl synthase, gene lipA (Cag_1068), UniProt Q3ARP5, EC 2.8.1.8
  [[Fe-S] cluster scaffold protein carrying a second [4Fe-4S](2+) cluster] + N(6)-octanoyl-L-lysyl-[protein] + 2 oxidized [2Fe-2S]-[ferredoxin] + 2 S-adenosyl-L-methionine + 4 H(+) = [[Fe-S] cluster scaffold protein] + N(6)-[(R)-dihydrolipoyl]-L-lysyl-[protein] + 4 Fe(3+) + 2 hydrogen sulfide + 2 5'-deoxyadenosine + 2 L-methionine + 2 reduced [2Fe-2S]-[ferredoxin] [RHEA:16585]
  Cofactors: [4Fe-4S] cluster
  Location: Cytoplasm
  Evidence for the pathway: by sequence model
